Pathway figure: Mitochondrial Metabolism in Carcinogenesis and Cancer Therapy
Paper: Mitochondrial Metabolism in Carcinogenesis and Cancer Therapy. Hadia Moindjie, et al. Cancers (Basel). 2021 Jul;13(13):3311. PMC8269082, F1

Caption: Mitochondrial metabolic pathways. Catabolism of glucose, glutamine and fatty acids all contribute to mitochondrial energetic metabolism. Filled circles represent the intersections between mitochondrial and cytosolic metabolic pathways. Cellular ATP is mainly produced in mitochondria through oxidative respiration that depends on cytosolic glycolysis and mitochondrial TCA cycle. Mitochondrial citrate produced in the TCA cycle contributes to lipid synthesis in the cytosol. TCA cycle and OXPHOS are fueled by pyruvate, glutamate and acetyl-coA produced by glycolysis, glutaminolysis and fatty acid β-oxidation (FAO), respectively. Glycolysis can also contribute to nucleic acid metabolism via the pentose phosphate pathway (PPP). Extracellular lactate can be oxidized in mitochondria and is converted into pyruvate, thereby fueling oxidative respiration to produce ATP.
